Reaction: Glycerate 3-phosphate + NAD+ <-> NADH + H+ + 3-Phosphohydroxypyruvate (SABIO-RK)

Escherichia coli: phosphoglycerate dehydrogenase (EC 1.1.1.95), serA (P0A9T0). Source: A novel alpha-ketoglutarate reductase activity of the serA-encoded 3-phosphoglycerate dehydrogenase of Escherichia coli K-12 and its possible implications for human 2-hydroxyglutaric aciduria (PMID 8550422).
  Glycerate 3-phosphate + NAD+ => 3-Phosphohydroxypyruvate + NADH + H+; recombinant; 37 °C; concentration(unknown compound) 0.07 mg/ml, Km(Glycerate 3-phosphate) 0.0012 M, concentration(NAD+) 0.001 M, Vmax 3.05e-06 mol s^-1 g^-1, kcat 0.55 s^-1, kcat/Km(Glycerate 3-phosphate) 500 M^-1 s^-1
  NADH + H+ + 3-Phosphohydroxypyruvate => NAD+ + Glycerate 3-phosphate; recombinant; 37 °C; kcat/Km(3-Phosphohydroxypyruvate) 8.7e+06 M^-1 s^-1, concentration(unknown compound) 0.0002 mg/ml, Vmax 0.0001545 mol s^-1 g^-1, Km(3-Phosphohydroxypyruvate) 3.2e-06 M, kcat 27.8 s^-1, concentration(NADH) 0.00025 M
  NAD+ + Glycerate 3-phosphate => 3-Phosphohydroxypyruvate + NADH + H+; inhibited by Serine
  3-Phosphohydroxypyruvate + NADH + H+ => Glycerate 3-phosphate + NAD+; inhibited by Serine
Homo sapiens: phosphoglycerate dehydrogenase (EC 1.1.1.95).
  Glycerate 3-phosphate + NAD+ => H+ + 3-Phosphohydroxypyruvate + NADH; rate law Michaelis-Menten; recombinant; pH 7.6, 37 °C; Km(Glycerate 3-phosphate) 0.00026 ± 3.4e-05 M, kcat 0.075 ± 0.01 s^-1, concentration(Glycerate 3-phosphate) 0 to 0.001 M
  NAD+ + Glycerate 3-phosphate => NADH + H+ + 3-Phosphohydroxypyruvate; rate law Michaelis-Menten; recombinant; pH 7.6, 37 °C; kcat 0.075 ± 0.01 s^-1, Km(NAD+) 2.2e-05 ± 3e-06 M, concentration(NAD+) 0 to 0.0002 M